# cellobiose:phosphate alpha-D-glucosyltransferase
KEGG reaction R00952

## Equation
Cellobiose + Orthophosphate <=> D-Glucose 1-phosphate + D-Glucose

## Compounds
Orthophosphate (C00009, H3PO4)
D-Glucose (C00031, C6H12O6)
D-Glucose 1-phosphate (C00103, C6H13O9P)
Cellobiose (C00185, C12H22O11)

## Substrate-product pairs
D-Glucose / Cellobiose (RC00049)

## Pathways
Starch and sucrose metabolism (map00500)
Metabolic pathways (map01100)

## Enzymes
cellobiose phosphorylase (EC 2.4.1.20)

## Orthologs
cellobiose phosphorylase (K00702)

## Comment
Same as: R06056

## Cross-references
RHEA: 19496
